Organism: Escherichia coli K-12 MG1655
Source: RegulonDB 14.5
Location: 1587793-1590001, reverse strand
Promoter sequences: the transcription start is the capital letter

Genes in order:
1. ydeT (b1505): fimbrial usher domain-containing protein YdeT
2. ydeS (b1504): putative fimbrial protein YdeS
3. ydeR (b1503): putative fimbrial protein YdeR

Transcription units:
- ydeT, ydeS, ydeR. Weak evidence.

Operon: ydeTSR
